Pathway: L-histidine biosynthesis
Organism: Nitratidesulfovibrio vulgaris (strain DSM 19637 / Miyazaki F) (Desulfovibrio vulgaris)

Class: Amino-acid biosynthesis

Sub-pathway: L-histidine from 5-phospho-alpha-D-ribose 1-diphosphate
Step 1 of 9: ATP phosphoribosyltransferase, gene hisG (DvMF_1963), UniProt B8DQ42, EC 2.4.2.17
  1-(5-phospho-beta-D-ribosyl)-ATP + diphosphate = 5-phospho-alpha-D-ribose 1-diphosphate + ATP [RHEA:18473]
  Cofactors: Mg(2+)
  Regulation: Feedback inhibited by histidine.
  Location: Cytoplasm
  Function: Catalyzes the condensation of ATP and 5-phosphoribose 1-diphosphate to form N'-(5'-phosphoribosyl)-ATP (PR-ATP). Has a crucial role in the pathway because the rate of histidine biosynthesis seems to be controlled primarily by regulation of HisG enzymatic activity.
  Evidence for the pathway: by sequence model
Step 4 of 9: 1-(5-phosphoribosyl)-5-[(5-phosphoribosylamino)methylideneamino] imidazole-4-carboxamide isomerase, gene hisA (DvMF_3120), UniProt B8DNB4, EC 5.3.1.16
  1-(5-phospho-beta-D-ribosyl)-5-[(5-phospho-beta-D-ribosylamino)methylideneamino]imidazole-4-carboxamide = 5-[(5-phospho-1-deoxy-D-ribulos-1-ylimino)methylamino]-1-(5-phospho-beta-D-ribosyl)imidazole-4-carboxamide [RHEA:15469]
  Location: Cytoplasm
  Evidence for the pathway: by sequence model
Step 5 of 9: Imidazole glycerol phosphate synthase subunit HisF, gene hisF (DvMF_2304), UniProt B8DQX6, EC 4.3.2.10
  5-[(5-phospho-1-deoxy-D-ribulos-1-ylimino)methylamino]-1-(5-phospho-beta-D-ribosyl)imidazole-4-carboxamide + L-glutamine = D-erythro-1-(imidazol-4-yl)glycerol 3-phosphate + 5-amino-1-(5-phospho-beta-D-ribosyl)imidazole-4-carboxamide + L-glutamate + H(+) [RHEA:24793]
  Location: Cytoplasm
  Evidence for the pathway: by sequence model
Step 5 of 9: Imidazole glycerol phosphate synthase subunit HisH, gene hisH (DvMF_2305), UniProt B8DQX7, EC 4.3.2.10, 3.5.1.2
  5-[(5-phospho-1-deoxy-D-ribulos-1-ylimino)methylamino]-1-(5-phospho-beta-D-ribosyl)imidazole-4-carboxamide + L-glutamine = D-erythro-1-(imidazol-4-yl)glycerol 3-phosphate + 5-amino-1-(5-phospho-beta-D-ribosyl)imidazole-4-carboxamide + L-glutamate + H(+) [RHEA:24793]
  L-glutamine + H2O = L-glutamate + NH4(+) [RHEA:15889]
  Location: Cytoplasm
  Evidence for the pathway: by sequence model
Step 6 of 9: Imidazoleglycerol-phosphate dehydratase, gene hisB (DvMF_3122), UniProt B8DNB6, EC 4.2.1.19
  D-erythro-1-(imidazol-4-yl)glycerol 3-phosphate = 3-(imidazol-4-yl)-2-oxopropyl phosphate + H2O [RHEA:11040]
  Location: Cytoplasm
  Evidence for the pathway: by sequence model
